Caption: Schematic presentation of the PI biosynthetic pathway in S. pristinaespiralis. Domain arrangement of the PI NRPSs SnbA, SnbC and SnbDE. Domains: A, adenylation; C, condensation; P, peptidyl carrier protein; M, methyltransferase; T, thioesterase. Amino acids: L‐HPA, l‐hydroxypicolinic acid; L‐Thr, l‐threonine; L‐Aba, l‐aminobutyric acid; L‐Pro, l‐proline; DMAPA, 4‐N,N‐dimethylamino‐l‐phenylalanine; L‐Pip, 4‐oxo‐l‐pipecolic acid; L‐Phe, l‐phenylglycine. R = CH3 (PIA), R = H (PIB).
Paper: Characterization of the ‘pristinamycin supercluster’ of Streptomyces pristinaespiralis. Yvonne Mast, et al. Microb Biotechnol. 2011 Mar;4(2):192-206. PMC3818860, Figure 5
Pathway figure: Schematic presentation of the PI biosynthetic pathway
